putative arabinosyltransferase
KEGG ortholog K23200
Symbol: ARAD
EC: 2.4.2.-

Genes in model organisms
  Arabidopsis thaliana (thale cress): ARAD1, ARAD2
  Oryza sativa japonica (Japanese rice): 4343632
